Regulator: FOXM1 (forkhead box M1) (part 2 of 2)
Species: Homo sapiens
Database: CollecTRI2
Regulator class: DNA-binding transcription factor
Content: signed links from curated resources and from text mining of abstracts (ExTRI2); counts in brackets are statements of an increase or a decrease

Activated targets, continued:
- SLTM: ExTRI2 (2 up, 0 down); PMID 26876216, 27494877
- SMAD2: ExTRI2; PMID 31288014
- SMAD3: ExTRI2 (3 up, 0 down); PMID 31288014, 33655506, 33179861
- SNAI1: ExTRI2, NTNU Curated (14 up, 1 down); PMID 23288041, 25561901, 25574092, 34206484, 33291076, 32011531, 30378114, 32060966 and 2 more
- SNAI2: ExTRI2, NTNU Curated (12 up, 0 down); PMID 23856032, 34206484, 33513399, 6553062, 27451973, 25738652, 38200349, 21503965 and 1 more
- SOD2: ExTRI2, GEREDB (6 up, 0 down); PMID 19696738, 37789316, 30111255, 27385468, 32765079, 31208440
- SOX2 (SRY-box transcription factor 2): ExTRI2, NTNU Curated (13 up, 0 down); PMID 22885335, 21507930, 26444992, 36520054, 27074562, 31580537, 20702419, 29267283 and 1 more
- SOX4: ExTRI2 (2 up, 0 down); PMID 8648199, 36564758
- SPDEF: ExTRI2 (2 up, 2 down); PMID 30076647, 23149934, 36822170
- SPOCK1: ExTRI2; PMID 32291390
- SRC: ExTRI2; PMID 26918606
- SRXN1: ExTRI2; PMID 34798428
- STAT3: ExTRI2 (6 up, 0 down); PMID 25832656, 36322156, 26334131, 27764801, 26876216
- STMN1: ExTRI2 (5 up, 1 down); PMID 33526768, 24628949, 20530690, 21204266
- SUFU: ExTRI2; PMID 29371981
- TACSTD2: ExTRI2; PMID 22562244
- TCF4: ExTRI2; PMID 32035486, 26912724
- TERT: ExTRI2 (2 up, 0 down); PMID 19235838, 25686834
- TF: NTNU Curated; PMID 10919260
- TGFB1: ExTRI2 (2 up, 0 down); PMID 33401961, 36301031
- TGFBR2: ExTRI2; PMID 15817462
- TNF: ExTRI2; PMID 30612087
- TTF1: ExTRI2 (2 up, 0 down); PMID 19037882, 8668179
- TTR: ExTRI2, NTNU Curated (7 up, 0 down); PMID 20735474, 2786140, 7862129, 7925656, 8029022, 8216221, 9512550
- TUG1: ExTRI2 (2 up, 0 down); PMID 30099814
- TWIST1: ExTRI2 (2 up, 1 down); PMID 30167084, 26621583, 27279287, 32765079
- TYMS: ExTRI2 (4 up, 0 down); PMID 30728402, 35093082, 30538221, 36476228, 34035223, 34688691
- UBE2C: ExTRI2 (5 up, 0 down); PMID 28767320, 29596365
- UBE2S: ExTRI2; PMID 34785642
- UHMK1: ExTRI2, GEREDB (2 up, 0 down); PMID 17984092, 30936457
- USP35: ExTRI2; PMID 29449677
- VCL: ExTRI2; PMID 38190128
- VEGFA: ExTRI2, TRRUST, NTNU Curated, DoRothEA_A (33 up, 6 down); PMID 21860419, 18974115, 19813088, 33716448, 37079092, 37236551, 27845446, 17804744 and 21 more
- VIM: ExTRI2 (9 up, 3 down); PMID 29360662, 24726291, 30942437, 6553062, 27035590, 28848994, 25935853, 21503965 and 1 more
- WNT1: ExTRI2; PMID 33434361
- WNT2B: ExTRI2; PMID 33434361
- WNT3: ExTRI2; PMID 33434361
- WNT5A: ExTRI2 (3 up, 0 down); PMID 33603066, 30628173
- XRCC1: ExTRI2, NTNU Curated, DoRothEA_A (4 up, 0 down); PMID 17101782, 20068070, 19165865
- YAP1: ExTRI2 (2 up, 0 down); PMID 32209309, 34155349
- YTHDF2 (YTH N6-methyladenosine RNA binding protein F2): ExTRI2; PMID 38190128
- ZEB1: ExTRI2 (7 up, 1 down); PMID 23022474, 30167084, 33087324, 24726291, 23288041, 32765079, 21503965
- ZEB2: ExTRI2 (6 up, 1 down); PMID 23022474, 24726291, 25738652, 21503965, 23288041
- ZIC2: ExTRI2; PMID 37496990

Repressed targets (78):
- ACE2 (angiotensin converting enzyme 2): ExTRI2 (3 up, 2 down); PMID 27601681, 37608279
- ACSL4 (acyl-CoA synthetase long chain family member 4): ExTRI2; PMID 26884854
- ACTA2 (actin alpha 2, smooth muscle): ExTRI2 (1 up, 1 down); PMID 33179861, 23144938
- ALAS1 (5'-aminolevulinate synthase 1): ExTRI2 (1 up, 1 down); PMID 15123725
- ALDOB (aldolase, fructose-bisphosphate B): NTNU Curated (1 up, 4 down); PMID 1956774, 7843280, 8383844
- ASCL1 (achaete-scute family bHLH transcription factor 1): ExTRI2; PMID 34155349
- BAX (BCL2 associated X, apoptosis regulator): ExTRI2 (0 up, 6 down); PMID 33401961, 25337187, 26342429, 29953672, 34369229
- BCL2L1 (BCL2 like 1): ExTRI2; PMID 34381718
- BMF (Bcl2 modifying factor): ExTRI2 (0 up, 2 down); PMID 34035233
- CALCA (calcitonin related polypeptide alpha): ExTRI2; PMID 34155349
- CASP1 (caspase 1): ExTRI2; PMID 34626587
- CASP3 (caspase 3): ExTRI2 (0 up, 3 down); PMID 25337187, 29953672, 33401961
- CASP8 (caspase 8): ExTRI2; PMID 25337187
- CDC25A (cell division cycle 25A): ExTRI2, TRRUST, NTNU Curated, DoRothEA_A (1 up, 1 down); PMID 23240008, 30353018, 20354770
- CDC25C (cell division cycle 25C): ExTRI2, GEREDB, DoRothEA_A (2 up, 1 down); PMID 16955137, 18345025, 20058312, 20351091
- CDH1 (cadherin 1): ExTRI2, TRRUST, GEREDB, NTNU Curated (8 up, 13 down); PMID 21311221, 16116478, 29163688, 32035486, 30942437, 25738652, 29360662, 25935853 and 8 more
- CDKN1A (cyclin dependent kinase inhibitor 1A): ExTRI2, NTNU Curated, DoRothEA_A (7 up, 18 down); PMID 16314512, 19097132, 20887555, 23804320, 23262037, 11391529, 24918286, 25564440 and 16 more
- CDKN1B (cyclin dependent kinase inhibitor 1B): ExTRI2, GEREDB, NTNU Curated, DoRothEA_A (2 up, 15 down); PMID 17984092, 16955137, 19235838, 16556734, 22296117, 34911926, 27086911, 23152492 and 9 more
- CDKN2A (cyclin dependent kinase inhibitor 2A): ExTRI2, TRRUST, NTNU Curated (2 up, 4 down); PMID 22461910, 16314512, 24213573
- CENPA (centromere protein A): ExTRI2, DoRothEA_A (1 up, 1 down); PMID 18728229, 28286049, 28413501, 16314512, 31324812, 15958562, 36357378
- CENPB (centromere protein B): ExTRI2, DoRothEA_A (1 up, 2 down); PMID 17018632, 16314512, 25897210, 31324812
- CGGBP1 (CGG triplet repeat binding protein 1): ExTRI2; PMID 26884854
- CLDN1 (claudin 1): ExTRI2 (0 up, 2 down); PMID 32011531, 33997388
- COL11A2 (collagen type XI alpha 2 chain): ExTRI2; PMID 25337187
- CRY2 (cryptochrome circadian regulator 2): ExTRI2 (0 up, 5 down); PMID 28579430, 35088238
- CSH1 (chorionic somatomammotropin hormone 1): TFactS
- CTSG (cathepsin G): ExTRI2; PMID 25275225
- CXCL8 (C-X-C motif chemokine ligand 8): ExTRI2; PMID 31179553, 23953749
- DACH1 (dachshund family transcription factor 1): ExTRI2; PMID 33867818
- DCTN6 (dynactin subunit 6): ExTRI2 (1 up, 12 down); PMID 23262037, 17984092, 16955137, 22203467, 25564440, 26790640, 29511457, 23006512 and 6 more
- DKK1 (dickkopf Wnt signaling pathway inhibitor 1): ExTRI2 (1 up, 1 down); PMID 26264222, 34117362
- DNMT3A (DNA methyltransferase 3 alpha): ExTRI2; PMID 31661141
- FADD (Fas associated via death domain): ExTRI2; PMID 25337187
- FGB (fibrinogen beta chain): TRRUST; PMID 15737987
- FN1 (fibronectin 1): ExTRI2; PMID 23144938
- FOXA1 (forkhead box A1): ExTRI2; PMID 28387346
- FOXA2 (forkhead box A2): ExTRI2, NTNU Curated (0 up, 3 down); PMID 9602135, 30814128, 1732730
- FOXO1 (forkhead box O1): ExTRI2 (0 up, 2 down); PMID 35761036
- GADD45A (growth arrest and DNA damage inducible alpha): ExTRI2; PMID 31122263
- GATA3 (GATA binding protein 3): ExTRI2; PMID 22813746
- GLB1 (galactosidase beta 1): ExTRI2; PMID 16314512
- HNF1A (HNF1 homeobox A): ExTRI2, NTNU Curated (2 up, 2 down); PMID 11810258, 11460882, 10899756, 19010343, 22413961
- IGF2 (insulin like growth factor 2): ExTRI2 (1 up, 1 down); PMID 29953672, 24503961
- IGFBP1 (insulin like growth factor binding protein 1): ExTRI2, NTNU Curated; PMID 7524494, 8817653, 9322942, 10913147
- IVL (involucrin): ExTRI2; PMID 31465124
- KLK3 (kallikrein related peptidase 3): ExTRI2 (1 up, 1 down); PMID 28199985, 12750453, 30145517
- LDHB (lactate dehydrogenase B): ExTRI2; PMID 37653539
- MAT1A (methionine adenosyltransferase 1A): ExTRI2 (0 up, 2 down); PMID 32080887
- METTL3 (methyltransferase 3, N6-adenosine-methyltransferase complex catalytic subunit): ExTRI2 (1 up, 2 down); PMID 38190128
- MIR134 (microRNA 134): ExTRI2; PMID 30387181
- MIR186 (microRNA 186): ExTRI2 (1 up, 1 down); PMID 33744419
- MIR193B (microRNA 193b): ExTRI2; PMID 31225930
- MIR200B (microRNA 200b): ExTRI2 (0 up, 3 down); PMID 24918286, 33744419, 21503965, 23022474
- MIR200C (microRNA 200c): ExTRI2; PMID 21503965
- MIR23C (microRNA 23c): ExTRI2; PMID 33323968
- MIR370 (microRNA 370): ExTRI2; PMID 28539830
- MIRLET7C (microRNA let-7c): ExTRI2; PMID 21503965
- MITF (melanocyte inducing transcription factor): ExTRI2; PMID 30710146
- MPO (myeloperoxidase): ExTRI2; PMID 25275225
- MTOR (mechanistic target of rapamycin kinase): ExTRI2; PMID 29953672
- NKX2-1 (NK2 homeobox 1): ExTRI2; PMID 29267283
- PCDH10 (protocadherin 10): ExTRI2; PMID 33867818
- PGRMC2 (progesterone receptor membrane component 2): ExTRI2; PMID 26884854
- PRC1 (protein regulator of cytokinesis 1): ExTRI2; PMID 31922238, 30353018, 28061449
- PRTN3 (proteinase 3): ExTRI2; PMID 25275225
- PTEN (phosphatase and tensin homolog): ExTRI2 (0 up, 2 down); PMID 35583996, 20332230
- RAC1 (Rac family small GTPase 1): ExTRI2 (1 up, 1 down); PMID 28601080
- RASSF1 (Ras association domain family member 1): ExTRI2; PMID 30744076
- RB1 (RB transcriptional corepressor 1): ExTRI2 (1 up, 1 down); PMID 36322156, 35761036, 30463534
- RND3 (Rho family GTPase 3): ExTRI2; PMID 36383127, 35699481
- SMAD4 (SMAD family member 4): ExTRI2; PMID 33867818
- SOX9 (SRY-box transcription factor 9): ExTRI2 (0 up, 2 down); PMID 26869074
- SRA1 (steroid receptor RNA activator 1): ExTRI2; PMID 29459405
- STAR (steroidogenic acute regulatory protein): ExTRI2; PMID 19744555
- TNFSF11 (TNF superfamily member 11): ExTRI2 (0 up, 3 down); PMID 30920870
- TOP2A (DNA topoisomerase II alpha): ExTRI2; PMID 30353018, 7690961
- TP53 (tumor protein p53): ExTRI2, GEREDB (1 up, 4 down); PMID 18408007, 25633416, 20187950, 25337187, 17101782
- XIAP (X-linked inhibitor of apoptosis): ExTRI2 (1 up, 1 down); PMID 26404623, 36860922

Targets with no sign in the literature, given a positive sign by the database's default rules (97):
- ABCC2 (ATP binding cassette subfamily C member 2): ExTRI2; PMID 19010343
- ACP5 (acid phosphatase 5, tartrate resistant): ExTRI2, NTNU Curated; PMID 23604121
- AGT (angiotensinogen): ExTRI2; PMID 31201268
- ALDOC (aldolase, fructose-bisphosphate C): NTNU Curated; PMID 9602135
- AMBP (alpha-1-microglobulin/bikunin precursor): NTNU Curated; PMID 9729465
- APOC3 (apolipoprotein C3): ExTRI2; PMID 9322942
- APOE (apolipoprotein E): ExTRI2, TRRUST, NTNU Curated; PMID 11229886
- BICD2 (BICD cargo adaptor 2): ExTRI2; PMID 28542137
- BMP7 (bone morphogenetic protein 7): ExTRI2; PMID 26121260
- BTK (Bruton tyrosine kinase): ExTRI2; PMID 16644721
- C6orf136 (chromosome 6 open reading frame 136): ExTRI2; PMID 24114764
- CCND2 (cyclin D2): DoRothEA_A
- CCNF (cyclin F): ExTRI2; PMID 32771525
- CDCA2 (cell division cycle associated 2): ExTRI2; PMID 31967936
- CDCA3 (cell division cycle associated 3): ExTRI2; PMID 36071275
- CDK4 (cyclin dependent kinase 4): ExTRI2; PMID 21191671, 35847923, 25633416
- CDK6 (cyclin dependent kinase 6): ExTRI2; PMID 35847923
- CDX2 (caudal type homeobox 2): DoRothEA_A
- CENPF (centromere protein F): ExTRI2, DoRothEA_A; PMID 15654331, 36357378
- CEP120 (centrosomal protein 120): ExTRI2; PMID 37915003
- CFHR1 (complement factor H related 1): ExTRI2; PMID 35651785
- CHPF (chondroitin polymerizing factor): ExTRI2; PMID 24114764
- CKS1BP7 (CDC28 protein kinase regulatory subunit 1B pseudogene 7): ExTRI2; PMID 17984092, 23037713, 35428820
- COL1A1 (collagen type I alpha 1 chain): ExTRI2; PMID 33234712
- COMP (cartilage oligomeric matrix protein): ExTRI2; PMID 30999932
- CRP (C-reactive protein): ExTRI2; PMID 8703909
- CYP2B6 (cytochrome P450 family 2 subfamily B member 6): NTNU Curated; PMID 8751713
- CYP2C19 (cytochrome P450 family 2 subfamily C member 19): ExTRI2; PMID 15130783
- CYP2C8 (cytochrome P450 family 2 subfamily C member 8): ExTRI2; PMID 15130783
- CYP3A4 (cytochrome P450 family 3 subfamily A member 4): ExTRI2, TRRUST, NTNU Curated; PMID 15100175, 12695546
- DSCAM-AS1 (DSCAM antisense RNA 1): ExTRI2; PMID 29462945
- DUX4 (double homeobox 4): ExTRI2; PMID 37974331
- ELN (elastin): ExTRI2; PMID 32240596
- ENPP2 (ectonucleotide pyrophosphatase/phosphodiesterase 2): ExTRI2; PMID 32913521
- ESR2 (estrogen receptor 2): ExTRI2; PMID 26885609
- FANCD2 (FA complementation group D2): ExTRI2; PMID 33221995, 32486251
- FLNA (filamin A): ExTRI2; PMID 24114764
- FOXA3 (forkhead box A3): GEREDB; PMID 9369482, 19819986
- FOXM1 (forkhead box M1): NTNU Curated; PMID 1732730
- GAPDH (glyceraldehyde-3-phosphate dehydrogenase): ExTRI2; PMID 37664172
- GAS1 (growth arrest specific 1): ExTRI2; PMID 27401611
- GLT8D1 (glycosyltransferase 8 domain containing 1): ExTRI2; PMID 24114764
- GPM6A (glycoprotein M6A): ExTRI2; PMID 37234166
- HFM1 (helicase for meiosis 1): ExTRI2; PMID 22461910
- HNF4A (hepatocyte nuclear factor 4 alpha): ExTRI2; PMID 10899756, 12083813
- IGF2BP3 (insulin like growth factor 2 mRNA binding protein 3): ExTRI2; PMID 37234166
- KIF18B (kinesin family member 18B): ExTRI2; PMID 37957153
- KITLG (KIT ligand): ExTRI2; PMID 16314512
- KLK2 (kallikrein related peptidase 2): ExTRI2; PMID 28199985
- LAMA2 (laminin subunit alpha 2): DoRothEA_A
- LIN28B (lin-28 RNA binding posttranscriptional regulator B): ExTRI2; PMID 32651364
- LMNB1 (lamin B1): ExTRI2; PMID 29780443, 34810266
- MGAT1 (alpha-1,3-mannosyl-glycoprotein 2-beta-N-acetylglucosaminyltransferase): ExTRI2; PMID 24114764
- MIR17HG (miR-17-92a-1 cluster host gene): ExTRI2; PMID 29476172
- MIR301A (microRNA 301a): ExTRI2; PMID 29476172
- MIR326 (microRNA 326): ExTRI2; PMID 33515563
- MIXL1 (Mix paired-like homeobox): ExTRI2; PMID 12095687
- MMP12 (matrix metallopeptidase 12): ExTRI2; PMID 35313071
- MTSS1 (MTSS I-BAR domain containing 1): ExTRI2; PMID 21888875
- NDC80 (NDC80 kinetochore complex component): ExTRI2; PMID 36481766
- NDUFA10 (NADH:ubiquinone oxidoreductase subunit A10): ExTRI2; PMID 24114764
- NEIL3 (nei like DNA glycosylase 3): ExTRI2; PMID 35392496
- NEUROG3 (neurogenin 3): ExTRI2; PMID 18728229
- ONECUT1 (one cut homeobox 1): DoRothEA_A
- PAFAH1B3 (platelet activating factor acetylhydrolase 1b catalytic subunit 3): ExTRI2; PMID 24114764
- PBK (PDZ binding kinase): ExTRI2; PMID 28525379, 31325906
- PCK1 (phosphoenolpyruvate carboxykinase 1): ExTRI2, NTNU Curated; PMID 15358835, 7532283, 8817653
- PDX1 (pancreatic and duodenal homeobox 1): ExTRI2; PMID 10899756
- PECAM1 (platelet and endothelial cell adhesion molecule 1): DoRothEA_A
- POLD1 (DNA polymerase delta 1, catalytic subunit): ExTRI2; PMID 35865168
- POLE2 (DNA polymerase epsilon 2, accessory subunit): ExTRI2; PMID 35173608
- PSMB4 (proteasome 20S subunit beta 4): ExTRI2; PMID 31699366
- PTGER3 (prostaglandin E receptor 3): ExTRI2; PMID 28580285
- PTGER4 (prostaglandin E receptor 4): ExTRI2; PMID 28580285
- PTK2 (protein tyrosine kinase 2): ExTRI2; PMID 28361350
- RAB23 (RAB23, member RAS oncogene family): ExTRI2; PMID 37782449
- RUMY1 (regulator of UNG2 and MKLN1 interacting yippee protein 1): ExTRI2; PMID 36868233
- SETD1A (SET domain containing 1A, histone lysine methyltransferase): ExTRI2; PMID 32629770
- SETDB1 (SET domain bifurcated histone lysine methyltransferase 1): ExTRI2; PMID 37556918
- SFTPC (surfactant protein C): GEREDB; PMID 20816795
- SGMS2 (sphingomyelin synthase 2): ExTRI2; PMID 33234712
- SLC10A1 (solute carrier family 10 member 1): ExTRI2; PMID 11031103
- SLC16A1 (solute carrier family 16 member 1): ExTRI2; PMID 26563366
- SPCS1 (signal peptidase complex subunit 1): ExTRI2; PMID 24114764
- SPDL1 (spindle apparatus coiled-coil protein 1): ExTRI2; PMID 37915003
- TAT (tyrosine aminotransferase): NTNU Curated; PMID 8817653
- TFAP2A (transcription factor AP-2 alpha): ExTRI2; PMID 32659254
- TK1 (thymidine kinase 1): ExTRI2; PMID 30728402
- TPO (thyroid peroxidase): ExTRI2; PMID 8602863
- TPX2 (TPX2 microtubule nucleation factor): ExTRI2; PMID 32723329
- TRIP13 (thyroid hormone receptor interactor 13): ExTRI2; PMID 34066132
- TTK (TTK protein kinase): ExTRI2; PMID 37272088
- TYMP (thymidine phosphorylase): ExTRI2; PMID 30728402
- UHRF1 (ubiquitin like with PHD and ring finger domains 1): ExTRI2; PMID 29752436
- VEGFB (vascular endothelial growth factor B): TRRUST; PMID 21860419
- VTN (vitronectin): NTNU Curated; PMID 12441652
- WNT5B (Wnt family member 5B): ExTRI2; PMID 26121260
